Organism: Mus musculus (Mouse)

Member: Thymidylate kinase, gene Dtymk, UniProt P97930, EC 2.7.4.9
  dTMP + ATP = dTDP + ADP [RHEA:13517] PMID:8845311
  Cofactors: Mg(2+)
  Evidence for the pathway: curator inference (PMID:8845311)
Member: Thymidylate synthase, gene Tyms, UniProt P07607, EC 2.1.1.45
  dUMP + (6R)-5,10-methylene-5,6,7,8-tetrahydrofolate => 7,8-dihydrofolate + dTMP [RHEA:12104]
  Location: Nucleus. Cytoplasm. Mitochondrion. Mitochondrion matrix. Mitochondrion inner membrane
  Function: Catalyzes the reductive methylation of 2'-deoxyuridine 5'-monophosphate (dUMP) to thymidine 5'-monophosphate (dTMP), using the cosubstrate, 5,10- methylenetetrahydrofolate (CH2H4folate) as a 1-carbon donor and reductant and contributes to the mitochondrial and nuclear de novo thymidylate biosynthesis pathway.
  Evidence for the pathway: by similarity

Pathway: dTTP biosynthesis (pyrimidine metabolism) in Mus musculus (Mouse).
